MNXR197345: reaction in the MetaNetX namespace

Reaction: Melanin (MNXM1370164) = 5,6-dihydroxyindole-2-carboxylate (MNXM726107)
Not balanced or not checked.
Compounds:
- Melanin (MNXM1370164; seedM:cpd12744), C18H10N2O4, charge 0, SMILES CC1=C([O-])C(=O)C2=C3C(=C[NH+]=C13)C1=C3C2=CNC3=C(C)C(=O)C1=O
- 5,6-dihydroxyindole-2-carboxylate (MNXM726107; chebi:16875), C9H6NO4, charge -1, SMILES O=C([O-])C1=CC2=CC(O)=C(O)C=C2N1
EC numbers: 1.14.18.-

The same reaction in each source database:
- ModelSEED rxn07120: DHICA = Melanin
